Drug: Calcium carbonate, cholecalciferol and magnesium carbonate
KEGG drug D12590
Also called: Denotas (TN)

Properties:
  Component: Calcium carbonate, Cholecalciferol, Magnesium carbonate

Efficacy:
  Supplement (calcium)

Classification:
  Therapeutic category of drugs in Japan > 3  Agents affecting metabolism > 32  Nutrients, tonics > 321  Calcium preparations > 3219  Others

Comment:
  Therapeutic category: 3219
  Product: D12590<JP>

Cross-references:
  PubChem: 497621003
